Tyrosine metabolism in Acinetobacter baumannii AB5075
Subsystem of Curated model of A. baumannii AB5075 (BioModels MODEL2406250009), a genome-scale metabolic model of Acinetobacter baumannii AB5075. It holds 13 reactions and 18 genes.
The model assigns no subsystems; reactions are grouped by the KEGG pathway of their KEGG reaction, so a group may be only a fragment of its pathway.

1. HPA monooxygenase (3HPAOX), EC 1.14.14.9, 1.14.13.3
   H+ + NADH + O2 + 3 Hydroxyphenylacetic acid -> H2O + NAD+ + 3-4-Dihydroxyphenylacetate  (cytosol)
   Genes: ABUW_1627

2. 3 4 dihydroxyphenylacetate 2 3 dioxygenase (DHPDO), EC 1.13.11.15
   O2 + 3-4-Dihydroxyphenylacetate -> H+ + 2-Hydroxy-5-carboxymethylmuconate-Semialdehyde  (cytosol)

3. 4 carboxy 2 hydroxymuconate 6 semialdehyde dehydrogenase (CMCMSAD), EC 1.2.1.60, 1.1.1.312
   H2O + NAD+ + 2-Hydroxy-5-carboxymethylmuconate-Semialdehyde -> 2 H+ + NADH + 5-Carboxymethyl-2-hydroxymuconate  (cytosol)
   Genes: ABUW_2496

4. 5 carboxymethyl 2 hydroxymuconate delta isomerase (CMHMI), EC 5.3.3.10
   5-Carboxymethyl-2-hydroxymuconate -> 5-Carboxy-2-oxohept-3-enedioate  (cytosol)
   Genes: ABUW_1626

5. 4-(2-Aminoethyl)-1,2-benzenediol:oxygen oxidoreductase(deaminating)(flavin-containing) (42A12BOOXpp), EC 1.4.99.4, 1.4.3.21, 1.4.3.4, 1.4.9.2
   Dopamine + H2O + O2 -> 3,4-Dihydroxyphenylacetaldehyde + Hydrogen peroxide + Ammonium  (periplasm)
   Genes: ABUW_1867

6. Succinate-semialdehyde dehydrogenase (NAD) (SSALx), EC 1.2.1.24, 1.2.1.16
   H2O + NAD+ + Succinic semialdehyde -> 2 H+ + NADH + Succinate  (cytosol)
   Genes: ABUW_3073 or ABUW_1111 or ABUW_3308

7. Succinate-semialdehyde dehydrogenase (NADP) (SSALy), EC 1.2.1.79, 1.2.1.16
   H2O + NADP+ + Succinic semialdehyde -> 2 H+ + NADPH + Succinate  (cytosol)
   Genes: ABUW_2787 or ABUW_1933 or ABUW_1111 or ABUW_2492 or ABUW_3073

8. Tyramine:oxygen oxidoreductase(deaminating)(flavin-containing) (periplasm) (TYROXDApp), EC 1.4.99.4, 1.4.3.21, 1.4.3.22, 1.4.3.4, 1.4.9.2
   H2O + O2 + Tyramine -> 4-Hydroxyphenylacetaldehyde + Hydrogen peroxide + Ammonium  (periplasm)
   Genes: ABUW_1867

9. Tyrosine transaminase (TYRTA), EC 2.6.1.1, 2.6.1.5, 2.6.1.57, 2.6.1.9
   2-Oxoglutarate + L-Tyrosine <-> 3-(4-Hydroxyphenyl)pyruvate + L-Glutamate  (cytosol)
   Genes: ABUW_1715 or ABUW_0202 or ABUW_0110 or ABUW_1043 or ABUW_3810

10. 4 Hydroxyphenylpyruvateoxygen oxidoreductase (34HPPOR), EC 1.13.11.27
   3-(4-Hydroxyphenyl)pyruvate + O2 -> CO2 + Homogentisate  (cytosol)
   Genes: ABUW_0066

11. Homogentisateoxygen 1 2 oxidoreductase  decyclizing (HGNTOR), EC 1.13.11.5
   O2 + Homogentisate -> H+ + 4 Maleylacetoacetate  (cytosol)

12. Maleylacetoacetate isomerase (MACACI), EC 5.2.1.2
   4 Maleylacetoacetate -> 4 Fumarylacetoacetate  (cytosol)
   Genes: ABUW_0069

13. Fumarylacetoacetase (FUMAC), EC 3.7.1.2
   H2O + 4 Fumarylacetoacetate -> Acetoacetate + Fumarate + H+  (cytosol)
   Genes: ABUW_0070

Genes: ABUW_0066, ABUW_1627, ABUW_1867, ABUW_2496, ABUW_1626, ABUW_0070, ABUW_0069, ABUW_3073, ABUW_1111, ABUW_3308, ABUW_2787, ABUW_1933, ABUW_2492, ABUW_1715, ABUW_0202, ABUW_0110, ABUW_1043, ABUW_3810